Complex: Ribosome quality control complex
Organism: Homo sapiens
Complex Portal accession: CPX-2656
Also called: RQC complex

A 60S-ribosomal subunit-associated E3 ubiquitin ligase complex involved in proteasomal mediated degradation of polypeptides whose translation is stalled on the ribosome. The abnormal stalled ribosome is recognized and ubiquitinated at one or more specific residues by the E3 ubiquitin ligase ZNF598 (Q86UK7) . Ribosome ubiquitination induces subunit dissociation by the RQT complex (CPX-6642). Dissociation of the 40S subunits allows binding of 60S ribosome-nascent chains to NEMF, which recruits the LTN1 E3 ubiquitin ligase. LTN1 ubiquitinates the nascent polypeptide chains, targeting them for degradation. NEMF attaches C-terminal alanyl/threonyl sequences to stalled polypeptides. The ATPase VCP and cofactors UFD1 and NPL4 unfold ubiquitinated polypeptides, then extract the peptidyl-tRNA from the 60S, thereby recruiting it to the 26S proteasome for degradation.

Gene Ontology: ribosome-associated ubiquitin-dependent protein catabolic process (GO:1990116); ubiquitin protein ligase activity (GO:0061630); RQC complex (GO:1990112); rescue of stalled ribosome (GO:0072344)

Components:
- the complex VCP-NPL4-UFD1 AAA ATPase complex (CPX-137)
- NEMF (Ribosome quality control complex subunit NEMF, UniProt O60524)
- LTN1 (E3 ubiquitin-protein ligase listerin, UniProt O94822)
- TCF25 (Ribosome quality control complex subunit TCF25, UniProt Q9BQ70)

All protein subunits: LTN1, NEMF, NPLOC4, TCF25, UFD1, VCP
EC: 2.3.2.27
Evidence: biological system reconstruction evidence based on inference from background scientific knowledge used in manual assertion (ECO:0005547)
References: PMID 25578875, PMID 35452614